Hypusinylation

Organism: Homo sapiens
Source: Reactome R-HSA-204626; GO: peptidyl-hypusine biosynthetic process (GO:0008612)

Parent pathway: Gamma carboxylation, hypusinylation, hydroxylation, and arylsulfatase activation

Cytosolic eukaryotic translation initiation factor 5A (eIF5A) undergoes a unique two-step post-translational modification at Lys 50 via deoxyhypusine (Dhp) to hypusine (Hyp). In the first step deoxyhypusine synthase transfers the aminobutyl group of spermidine to the epsilon-amino group of lysine 50, using NAD+ as a cofactor. Hydroxylation of the C2 of the newly added moiety in the second step is catalyzed by deoxyhypusine hydroxylase/monooxygenase with molecular oxygen as the source. The molecular function of eIF5A is unknown, but the protein is required for viability in eukaryotic cells and its normal function requires hypusinylation. eIF5A is the only protein known to undergo hypusinylation (Park 2006).
PMID: 16452303

Steps, following the curated links (steps without a link are placed after those that make their inputs):

Step 1: EIF5A(Dhp) + 1,3-diaminopropane <=> EIF5A + spermidine
Cytosolic deoxyhypusine synthase (DHPS) tetramer catalyzes the reaction of the deoxyhypusine (Dhp) residue in EIF5A protein (Dhp-K50-EIF5A) with 1,3 diaminopropane, NADH and H+ to form EIF5A, spermidine (SPM), and NAD+ (Park et al. 2003; Park 2006). While this reaction is readily observed in vitro, it is probably minimized by the rapid, irreversible conversion of EIF5A Dhp residues to hypusine.
1,3-diaminopropane + NADH + H+ + EIF5A(Dhp) → SPM + EIF5A + NAD
Takes place in: cytosol
Catalysed by: DHPS tetramer, deoxyhypusine synthase activity (EC 2.5.1.46)
Where:
  1,3-diaminopropane = trimethylenediamine
  EIF5A(Dhp) = any of EIF5A(Dhp), EIF5A2(Dhp)
  EIF5A2(Dhp): with L-deoxyhypusine at 50
  SPM = spermidine(3+)
  EIF5A = any of EIF5A, EIF5A2
  DHPS tetramer = complex of 4 DHPS
PMID: 16452303, 12788913

Step 2: EIF5A + spermidine <=> EIF5A(Dhp) + 1,3-diaminopropane
Cytosolic deoxyhypusine synthase (DHPS) tetramer catalyzes the reaction of of EIF5A protein, spermidine (SPM), and NAD+ to convert lysine 50 of EIF5A to deoxyhypusine (Dhp), generating 1,3 diaminopropane, NADH and H+ in the process (Clement et al. 2003; Joe et al. 1995; Park 2006; Wolff et al. 1997). Although the reaction is reversible, the reverse reaction is probably minimized under physiological conditions by the rapid, irreversible conversion of EIF5A Dhp residues to hypusine.
SPM + EIF5A + NAD → 1,3-diaminopropane + NADH + H+ + EIF5A(Dhp)
Takes place in: cytosol
Catalysed by: DHPS tetramer, deoxyhypusine synthase activity (EC 2.5.1.46)
PMID: 14622290, 9188485, 7673224, 16452303
Next: step 3

Step 3: EIF5A(Dhp) + O2 => EIF5A(Hyp)
Cytosolic deoxyhypusine hydroxylase (DOHH) complexed with Fe2+ catalyzes the irreversible hydroxylation of peptidyl deoxyhypusine (Dhp-K50-EIF5A) to peptidyl hypusine (Hyp-K50-EIF5A) using molecular oxygen. The only known substrate for this enzyme is the modified lysine at residue 50 of the two isoforms of eIF5A (Clement et al. 2003; Kang et al. 2007; Kim et al. 2006).
NADH + O2 + H+ + EIF5A(Dhp) → H2O + EIF5A(Hyp) + NAD
Takes place in: cytosol
Catalysed by: DOHH:Fe++, deoxyhypusine monooxygenase activity (EC 1.14.99.29)
Where:
  EIF5A(Hyp) = any of EIF5A2(Hyp50), Hyp-K50-EIF5A
  EIF5A2(Hyp50): with hypusine at 50
  Hyp-K50-EIF5A: with hypusine at 50
  DOHH:Fe++ = complex of DOHH, 2 Fe2+
PMID: 14622290, 17213197, 16533814

Members (4): DHPS, DOHH, EIF5A, EIF5A2